A lipid-related gene of Drosophila melanogaster (LIPID MAPS Proteome Database).

GO process: lipid particle transport along microtubule (IMP); lipid transport (IMP); microtubule-based movement (IMP); regulation of localization (IMP); regulation of phosphorylation (IGI)
Domains: DUF733

This is halo, CG7428 gene product from transcript CG7428-RB (Drosophila melanogaster).